MNXR197996: demethylspheroidene O-methyltransferase

Reaction: S-adenosyl-L-homocysteine (MNXM1102167) + H(+) (MNXM1) + methoxyneurosporene (MNXM740017) = S-adenosyl-L-methionine (MNXM1363767) + 1-hydroxy-all-trans-1,2-dihydro-neurosporene (MNXM1364474)
Mass and charge balanced.

The same reaction in each source database:
- ModelSEED rxn39819 (demethylspheroidene O-methyltransferase): S-Adenosyl-L-methionine + Chloroxanthin = S-Adenosyl-homocysteine + H+ + Methoxyneurosporene
